Mannose and fructose metabolism

Organism: Theileria parva Muguga
Source: Library of Apicomplexan Metabolic Pathways (LAMP)

The mannose and fructose metabolism pathway presented here is shorter than the pathway for Toxoplasma gondii. This pathway utilises fructose, a hexose (may be from host) and fructose-6-phosphate, a glycolysis intermediate for the production of important nucleotide sugar GDP-D-mannose in Theileria species. This is an essential substrate for glycosylphosphatidylinositol (GPI) anchor biosynthesis and dolichol metabolism. GDP-L-fucose is also synthesised in T. gondii and Plasmodium falciparum, which is missing in Cryptosporidium and Theileria species.

Sources and fates of metabolites:
- substrate beta-D-Fructose-6P, from Glycolysis
- product GDP-D-Mannose, used in Dolichol metabolism
- substrate beta-D-Fructose, from Host
- substrate D-Mannose, from Host

Enzymes:
- Hexokinase; EC Number: 2.7.1.1; Gene id: TP01_0043
- Hexokinase; EC Number: 2.7.1.1; Gene id: TP01_0045
- Mannose-1-phosphate guanylyltransferase; EC Number: 2.7.7.13; Gene id: TP02_0639
- Mannose-6-phosphate isomerase; EC Number: 5.3.1.8; Gene id: TP04_0879
- Phosphomannomutase; EC Number: 5.4.2.8; Gene id: TP01_0785
